Relations of Homo sapiens TRIP11 in Comparative Toxicogenomics Database, through Pathway Commons
Gene-to-gene relations here were derived automatically, often by joining two papers through a shared chemical. They need not mean that one gene acts on the other.

TRIP11 has its state changed by AQP7 [PMID 11972053, 32406909]; AQP9 [PMID 11972053, 19341753, 32406909]; AS3MT [PMID 28537708, 32406909]; CTSL [PMID 23968587, 32406909]; GSTO1 [PMID 16930657, 32406909]; PNP [PMID 12928150, 19248796, 32406909]; SLCO1B1 [PMID 16479312, 32406909].
TRIP11 is affected by 2-methylcholine [PMID 21179406]; FR900359 [PMID 37730182]; Lactic Acid [PMID 30851411]; Nicotine [PMID 16949557]; Resveratrol [PMID 23557933]; arsenite(3-) [PMID 32406909]; atrazine [PMID 22378314]; benzene [PMID 19162166]; caffeine [PMID 35688186]; clorgyline [PMID 19691856]; cyclosporin A [PMID 19770486, 20106945]; diazinon [PMID 22964155]; hydrogen peroxide [PMID 20044591]; methyl methanesulfonate [PMID 23649840]; methylmercury chloride [PMID 28001369]; nickel atom [PMID 23195993]; paracetamol [PMID 21420995, 33387578]; perfluorooctane-1-sulfonic acid [PMID 27153767].
TRIP11 is in a complex with G3BP1.